MNXR203850: reaction in the MetaNetX namespace

Reaction: holo-[ACP] + 2-oxo-3-(phosphooxy)propyl 8-methyl-3-oxononanoate = 8-methyl-3-oxononanoyl-[ACP] + dihydroxyacetone phosphate
Not balanced or not checked.

The same reaction in each source database:
- Rhea 84107: 8-methyl-3-oxononanoyl-[ACP] + dihydroxyacetone phosphate = 2-oxo-3-(phosphooxy)propyl 8-methyl-3-oxononanoate + holo-[ACP]
